FADD-TRADD-TRAF2 complex
Homo sapiens, CORUM

The nonstructural 5A (NS5A) protein of hepatitis C virus (HCV) is a phosphoprotein possessing various functions. It is here suggested that HCV NS5A may in part modulate TNFR1-associated signaling pathways during viral infection.

Functions: apoptotic process
Cell line: 293T cells
Purification: far western blotting; affinity chromatography technology; electrophoretic mobility shift assay
Reference: PMID 12796506

Subunits (3):
- TRADD (TNFRSF1A associated via death domain): Tumor necrosis factor receptor type 1-associated DEATH domain protein
- TRAF2 (TNF receptor associated factor 2): TNF receptor-associated factor 2
- FADD (Fas associated via death domain): FAS-associated death domain protein
